Anthranilyl-CoA (cpd01518) in ModelSEED biochemistry

formula C28H37N8O17P3S, charge -4, mass 883.0; SMILES CC(C)(COP(=O)([O-])OP(=O)([O-])OC[C@H]1O[C@@H](n2cnc3c(N)ncnc32)[C@H](O)[C@@H]1OP(=O)([O-])[O-])[C@@H](O)C(=O)NCCC(=O)NCCSC(=O)c1ccccc1N; InChIKey XLURBJBQJZCJHJ-TYHXJLICSA-J

Synonyms: 2-Aminobenzoyl-CoA; 2-aminobenzoyl-CoA; 2-aminobenzoyl-CoA(4-); 3'-phosphonatoadenosine 5'-{3-[(3R)-4-{[3-({2-[(2-aminobenzoyl)sulfanyl]ethyl}amino)-3-oxopropyl]amino}-3-hydroxy-2,2-dimethyl-4-oxobutyl] diphosphate}; Anthraniloyl-CoA; anthranilate-CoA; anthraniloyl-CoA; anthraniloyl-coenzyme A(4-)

KEGG C02247; MetaCyc 2-AMINOBENZOYL-COA; ChEBI 57331

Formed in:
- ATP + CoA + Anthranilate <=> PPi + AMP + Anthranilyl-CoA (rxn00723, EC 6.2.1.32)
- CoA + 2-aminobenzoyl-AMP <=> AMP + H+ + Anthranilyl-CoA (rxn56833)
Consumed in:
- 2 NADH + O2 + 2 H+ + Anthranilyl-CoA => H2O + 2 NAD + 2-Amino-5-oxo-cyclohex-1-enecarboxy-CoA (rxn02808, EC 1.14.13.40)
- 2 NADPH + O2 + 2 H+ + Anthranilyl-CoA => H2O + 2 NADP + 2-Amino-5-oxo-cyclohex-1-enecarboxy-CoA (rxn02809, EC 1.14.13.40)
- 3 H+ + Anthranilyl-CoA <=> NH3 + Benzoyl-CoA (rxn03865, EC 1.4.-.-)
- O2 + 2 H+ + Anthranilyl-CoA + 2 NADH-P-OR-NOP <=> H2O + 2-Amino-5-oxo-cyclohex-1-enecarboxy-CoA + 2 NAD-P-OR-NOP (rxn19169, EC 1.14.13.40)
- Anthranilyl-CoA + 3-oxodecanoyl-acp <=> CoA + CO2 + ACP + 2-heptyl-4(1H)-quinolone (rxn22188)
- Malonyl-CoA + Anthranilyl-CoA => 2 CoA + CO2 + 4-Hydroxy-2-quinolone (rxn22190)
- H+ + Anthranilyl-CoA + 3-Oxodecanoate => H2O + CoA + CO2 + 2-heptyl-4(1H)-quinolone (rxn40345, EC 2.3.1.230)
- Methanol + Anthranilyl-CoA <=> CoA + O-Methyl anthranilate (rxn40423, EC 2.3.1.232)
- 2 H+ + 2 Malonyl-CoA + Anthranilyl-CoA => 3 CoA + 3 CO2 + 2-methyl-4-hydroxyquinoline (rxn40985)
- H+ + Malonyl-CoA + Anthranilyl-CoA <=> CoA + CO2 + (2-aminobenzoyl)acetyl-CoA (rxn45231, EC 2.3.1.262)
- Anthranilyl-CoA + L-Cysteine-Desulfurases <=> CoA + anthraniloyl-PqsD (rxn48045)
- Anthranilyl-CoA + L-cysteinyl-[PqsD protein] <=> CoA + S-anthraniloyl-L-cysteinyl-[PqsD protein] (rxn52966)